Caption: Biosynthetic pathway for ms2io6A in S. typhimurium. The enzymes involved in this pathway are: MiaA, MiaB, and MiaE. DMAPP, dimethylallyl diphosphate; SAM, S-adenosylmethionine; S, sulfur atom from MiaB enzyme; PPi, pyrophosphate.
Paper: tRNA-modifying MiaE protein from Salmonella typhimurium is a nonheme diiron monooxygenase. Carole Mathevon, et al. Proc Natl Acad Sci U S A. 2007 Aug 14;104(33):13295-13300. PMC1948905, S1
Pathway figure: Biosynthetic pathway for ms2io6A in S
